Nitrate assimilation

Organism: Oryza sativa
Source: Plant Reactome R-OSA-1119291; GO: nitrate assimilation (GO:0042128)

Parent pathway: Inorganic nutrients metabolism

nitrate reduction II
Data source: RiceCyc

Steps, following the curated links (steps without a link are placed after those that make their inputs):

Step 1: nitrate reductase (NADH)
Inputs: H+ + NADH + NO3-
Outputs: H2O + NAD+ + Nitrite
Compartment: cytosol
Enzyme or catalyst: nitrate reductase, nitrate reductase (NADH) activity (EC 1.7.1.1)
Where:
  NO3- = nitrate
  nitrate reductase = any of nitrate reductase (LOC_OS02G53130) (Os02g0770800), nitrate reductase (LOC_OS08G36480) (NIA1), nitrate reductase (LOC_OS08G36500) (Os08g0468700)

Step 2: nitrite+a reduced ferredoxin->ammonia+H2O+an oxidized ferredoxin
Inputs: a reduced ferredoxin [chloroplast] + Nitrite [cytosol]
Outputs: an oxidized ferredoxin [chloroplast] + H2O [cytosol] + NH3 [cytosol]
Followed by: step 3

Step 3: Formation of L-Gln from L-Glu in cytosol
L-glutamate is converted to L-glutamine by enzymatic activity of glutamate--ammonia ligase.
Inputs: NH3 + ATP + L-Glu
Outputs: ADP + L-Gln + Pi
Compartment: cytosol
Enzyme or catalyst: glutamate-ammonia ligase, glutamine synthetase activity (EC 6.3.1.2)
Where:
  L-Glu = L-glutamate(1-)
  L-Gln = L-glutamine zwitterion
  glutamate-ammonia ligase = any of glutamate-ammonia ligase (GLN1-2), glutamate-ammonia ligase (GLN1-3), glutamate-ammonia ligase (GLN1-1)
Leads on, in another pathway, to: L-glutamine+2-oxaloglutarate+ 2 reduced ferredoxins->2 L-glutamate+2 oxidized ferredoxins (in Glutamate biosynthesis V); glutamate synthesis (NADH dependent) plastidic (in Glutamate biosynthesis IV)

Genes (6): GLN1-1, GLN1-2, GLN1-3, NIA1, Os02g0770800, Os08g0468700